A biochemical reaction

Equation
Succinyl-CoA + NADPH + H+ <=> Succinate semialdehyde + NADP+ + CoA

Compounds
  NADPH (C00005, C21H30N7O17P3)
  NADP+ (C00006, C21H29N7O17P3)
  CoA (C00010, C21H36N7O16P3S)
  H+ (C00080, H)
  Succinyl-CoA (C00091, C25H40N7O19P3S)
  Succinate semialdehyde (C00232, C4H6O3)

Substrate-product pairs
  NADPH / NADP+ (RC00001)
  CoA / Succinyl-CoA (RC00004)
  Succinyl-CoA / Succinate semialdehyde (RC00184)

Pathways
  Butanoate metabolism (map00650)
  Other carbon fixation pathways (map00720)
  Metabolic pathways (map01100)
  Microbial metabolism in diverse environments (map01120)
  Carbon metabolism (map01200)

Modules
  Dicarboxylate-hydroxybutyrate cycle (M00374)
  Hydroxypropionate-hydroxybutylate cycle (M00375)

The reaction described above: succinate-semialdehyde:NADP+ oxidoreductase (CoA-acylating)
KEGG reaction R09280

Enzymes
  succinate-semialdehyde dehydrogenase (acylating) (EC 1.2.1.76)

Orthologs
  malonyl-CoA/succinyl-CoA reductase (NADPH) (K15017)
  succinyl-CoA reductase (K15038)
  succinate-semialdehyde dehydrogenase (sucD, K18119)

Cross-references
  RHEA: 26453
